Reduced flavoprotein (cytochrome P-450) (cpd30227) in ModelSEED biochemistry

Formed in:
- NADPH + Oxidized flavoprotein (cytochrome P-450) <=> NADP + H+ + Reduced flavoprotein (cytochrome P-450) (rxn34693)
Consumed in:
- O2 + 2 H+ + Tegafur + Reduced flavoprotein (cytochrome P-450) <=> H2O + 5-FU + Succindialdehyde + Oxidized flavoprotein (cytochrome P-450) (rxn34694)
- O2 + ddca + Reduced flavoprotein (cytochrome P-450) <=> H2O + Oxidized flavoprotein (cytochrome P-450) + omega hydroxy dodecanoate (n-C12:0) (rxn34748)
- O2 + Myristic acid + Reduced flavoprotein (cytochrome P-450) <=> H2O + Oxidized flavoprotein (cytochrome P-450) + omega hydroxy tetradecanoate (n-C14:0) (rxn34749)
- O2 + Palmitate + Reduced flavoprotein (cytochrome P-450) <=> H2O + Oxidized flavoprotein (cytochrome P-450) + omega hydroxy hexadecanoate (n-C16:0) (rxn34750)
- O2 + Reduced flavoprotein (cytochrome P-450) + octadecenoate (18:1(9Z)) <=> H2O + Oxidized flavoprotein (cytochrome P-450) + omega hydroxy octadecenoate (18:1(9Z)) (rxn34751)
- O2 + Reduced flavoprotein (cytochrome P-450) + linoleic acid (all cis C18:2) n-6 <=> H2O + Oxidized flavoprotein (cytochrome P-450) + omega hydroxy linoleate (18:2(9Z,12Z)) (rxn34752)